Axelopran (USAN/INN)
KEGG drug D10740

Properties:
- Formula: C26H39N3O4
- Exact mass: 457.2941
- Mol weight: 457.60

Efficacy:
- Laxative, Opioid receptor antagonist

Targets:
- OPRM1

Classification:
- Target-based classification of drugs > G Protein-coupled receptors > Rhodopsin family > Opioid > OPRM1

Comment:
- Treatment of opioid-induced constipation
- Chemical structure group: DG01857

Cross-references:
- CAS: 949904-48-7
- PubChem: 254741701
